TESC (tescalcin)
Homo sapiens, CollecTRI2

Regulator class: candidate transcription cofactor
Content: signed links from curated resources and from text mining of abstracts (ExTRI2); counts in brackets are statements of an increase or a decrease

Activated targets (11):
- ALDH1A1 (aldehyde dehydrogenase 1 family member A1): ExTRI2 (3 up, 0 down); PMID 35173149, 30013043
- ETS1 (ETS proto-oncogene 1, transcription factor): ExTRI2; PMID 17717601
- ETS2 (ETS proto-oncogene 2, transcription factor): ExTRI2; PMID 17717601
- FLI1 (Fli-1 proto-oncogene, ETS transcription factor): ExTRI2; PMID 17717601
- FOS (Fos proto-oncogene, AP-1 transcription factor subunit): ExTRI2; PMID 35641944
- FOXM1 (forkhead box M1): ExTRI2; PMID 32365487
- IGF1R (insulin like growth factor 1 receptor): ExTRI2 (3 up, 0 down); PMID 30013043
- MAPK1 (mitogen-activated protein kinase 1): ExTRI2; PMID 37020077
- SLC9A1 (solute carrier family 9 member A1): ExTRI2; PMID 30287853, 27609838, 24608976
- SRC (SRC proto-oncogene, non-receptor tyrosine kinase): ExTRI2; PMID 30013043
- TUBB3 (tubulin beta 3 class III): ExTRI2; PMID 35173149

Repressed targets (11):
- DCTN6 (dynactin subunit 6): ExTRI2; PMID 24659803
- NPPA (natriuretic peptide A): ExTRI2; PMID 25935310
- PTEN (phosphatase and tensin homolog): ExTRI2; PMID 35173149
- SKP2 (S-phase kinase associated protein 2): ExTRI2; PMID 24659803
- CDKN1B (cyclin dependent kinase inhibitor 1B): ExTRI2; PMID 24659803
- CUL1 (cullin 1): ExTRI2; PMID 24659803
- JUN (Jun proto-oncogene, AP-1 transcription factor subunit): ExTRI2; PMID 24659803
- CDH1 (cadherin 1): ExTRI2 (0 up, 2 down); PMID 38000203, 27485112
- MBD1 (methyl-CpG binding domain protein 1): ExTRI2; PMID 31002343
- TP53 (tumor protein p53): ExTRI2; PMID 24659803
- SLC5A5 (solute carrier family 5 member 5): ExTRI2 (1 up, 1 down); PMID 37020077

Targets with no sign in the literature, given a positive sign by the database's default rules (6):
- CDH2 (cadherin 2): ExTRI2; PMID 38000203
- COPS4 (COP9 signalosome subunit 4): ExTRI2; PMID 27609838
- DBH (dopamine beta-hydroxylase): ExTRI2; PMID 1959929
- PAH (phenylalanine hydroxylase): ExTRI2; PMID 1959929
- TYR (tyrosinase): ExTRI2; PMID 1959929
- VIM (vimentin): ExTRI2; PMID 38000203
